Lipopolysaccharide Biosynthesis / Recycling in Escherichia coli O127:H6 str. E2348/69
Subsystem of iE2348C_1286, a genome-scale metabolic model of Escherichia coli O127:H6 str. E2348/69. It holds 61 reactions and 47 genes.

reaction | equation | compartment | EC | gene rule | PMID
Core oligosaccharide lipid A transport via ABC system (periplasm) | ATP [cytosol] + Core oligosaccharide lipid A [cytosol] + H2O [cytosol] -> ADP [cytosol] + Core oligosaccharide lipid A [periplasm] + H+ [cytosol] + Phosphate [cytosol] | several | - | E2348C_RS04820 | -
Core oligosaccharide lipid A transport via ABC system (periplasm to extracellular) | ATP [cytosol] + Core oligosaccharide lipid A [periplasm] + H2O [cytosol] -> ADP [cytosol] + Core oligosaccharide lipid A [extracellular space] + H+ [cytosol] + Phosphate [cytosol] | several | - | E2348C_RS18665 and E2348C_RS18670 and E2348C_RS18660 and E2348C_RS24680 and E2348C_RS24685 | -
Core oligosaccharide lipid A:hexadecanoate transferase (n-C16:0) (extracellular membrane) | Core oligosaccharide lipid A + H+ + Hexadecanoate (n-C16:0) -> H2O + Hepta-acylated core oligosaccharide lipid A (E. coli) | extracellular space | - | pagP | -
Lipid A core kinase (periplasm) | Core oligosaccharide lipid A + Undecaprenyl diphosphate -> Core oligosaccharide lipid A diphosphate + Undecaprenyl phosphate | periplasm | - | E2348C_RS12425 | -
Core oligosaccharide lipid A diphosphate transport via ABC system (periplasm to extracellular) | ATP [cytosol] + Core oligosaccharide lipid A diphosphate [periplasm] + H2O [cytosol] -> ADP [cytosol] + Core oligosaccharide lipid A diphosphate [extracellular space] + H+ [cytosol] + Phosphate [cytosol] | several | - | E2348C_RS18665 and E2348C_RS18670 and E2348C_RS18660 and E2348C_RS24680 and E2348C_RS24685 | -
Undecaprenyl phosphate transport (cytoplasm to periplasm) | Undecaprenyl phosphate [periplasm] -> Undecaprenyl phosphate [cytosol] | several | - | - | -
Undecaprenyl phosphate-L-Ara4FN transferase | Undecaprenyl phosphate + Uridine 5''-diphospho-{beta}-4-deoxy-4-formamido-L-arabinose -> Undecaprenyl phosphate-4-amino-4-formyl-L-arabinose + UDP | cytosol | - | E2348C_RS12855 | -
Undecaprenyl phosphate-L-Ara4FN formylase | H2O + Undecaprenyl phosphate-4-amino-4-formyl-L-arabinose -> Formate + Undecaprenyl phosphate-4-amino-4-deoxy-L-arabinose | cytosol | - | E2348C_RS12865 | -
4-amino-4-deoxy-L-arabinotransferase (LPS lipid A modification, periplasmic face of membrane)) | Core oligosaccharide lipid A + Undecaprenyl phosphate-4-amino-4-deoxy-L-arabinose -> 4-Amino-4-deoxy-L-arabinose modified core oligosaccharide lipid A + Undecaprenyl phosphate | periplasm | - | E2348C_RS12870 | -
Arabinose modified core oligosaccharide lipid A transport via ABC system (periplasm to extracellular) | 4-Amino-4-deoxy-L-arabinose modified core oligosaccharide lipid A [periplasm] + ATP [cytosol] + H2O [cytosol] -> 4-Amino-4-deoxy-L-arabinose modified core oligosaccharide lipid A [extracellular space] + ADP [cytosol] + H+ [cytosol] + Phosphate [cytosol] | several | - | E2348C_RS18665 and E2348C_RS18670 and E2348C_RS18660 and E2348C_RS24680 and E2348C_RS24685 | -
Enterobacterial common antigen (x4) core oligosaccharide lipid A transport via ABC system (periplasm to extracellular) | ATP [cytosol] + (enterobacterial common antigen)x4 core oligosaccharide lipid A [periplasm] + H2O [cytosol] -> ADP [cytosol] + (enterobacterial common antigen)x4 core oligosaccharide lipid A [extracellular space] + H+ [cytosol] + Phosphate [cytosol] | several | - | E2348C_RS18665 and E2348C_RS18670 and E2348C_RS18660 and E2348C_RS24680 and E2348C_RS24685 | -
Enterobacterial common antigen transferase (flippase, cytoplasm to periplasm) | Undecaprenyl-diphospho N-acetylglucosamine-N-acetylmannosaminuronate-N-acetamido-4,6-dideoxy-D-galactose [cytosol] -> Undecaprenyl-diphospho N-acetylglucosamine-N-acetylmannosaminuronate-N-acetamido-4,6-dideoxy-D-galactose [periplasm] | several | - | E2348C_RS21950 | -
Enterobacterial common antigen polymerase (periplasm) | 2 Undecaprenyl-diphospho N-acetylglucosamine-N-acetylmannosaminuronate-N-acetamido-4,6-dideoxy-D-galactose -> (enterobacterial common antigen)x2 undecaprenyl-diphosphate + H+ + Undecaprenyl diphosphate | periplasm | - | E2348C_RS21960 and E2348C_RS21915 | -
Enterobacterial common antigen polymerase (periplasm) | (enterobacterial common antigen)x2 undecaprenyl-diphosphate + Undecaprenyl-diphospho N-acetylglucosamine-N-acetylmannosaminuronate-N-acetamido-4,6-dideoxy-D-galactose -> (enterobacterial common antigen)x3 undecaprenyl-diphosphate + H+ + Undecaprenyl diphosphate | periplasm | - | E2348C_RS21960 and E2348C_RS21915 | -
Enterobacterial common antigen polymerase (periplasm) | (enterobacterial common antigen)x3 undecaprenyl-diphosphate + Undecaprenyl-diphospho N-acetylglucosamine-N-acetylmannosaminuronate-N-acetamido-4,6-dideoxy-D-galactose -> (enterobacterial common antigen)x4 undecaprenyl-diphosphate + H+ + Undecaprenyl diphosphate | periplasm | - | E2348C_RS21960 and E2348C_RS21915 | -
KDO(2)-lipid IV A transport via ABC system (periplasm to extracellular) | ATP [cytosol] + H2O [cytosol] + KDO(2)-lipid IV(A) [periplasm] -> ADP [cytosol] + H+ [cytosol] + KDO(2)-lipid IV(A) [extracellular space] + Phosphate [cytosol] | several | - | E2348C_RS18665 and E2348C_RS18670 and E2348C_RS18660 and E2348C_RS24680 and E2348C_RS24685 | -
3-deoxy -D-manno-octulosonic -acid 8-phosphate synthase | D-Arabinose 5-phosphate + H2O + Phosphoenolpyruvate -> 3-Deoxy-D-manno-octulosonate 8-phosphate + Phosphate | cytosol | 2.5.1.55 | E2348C_RS07120 | -
3-deoxy-manno-octulosonate-8-phosphatase | H2O + 3-Deoxy-D-manno-octulosonate 8-phosphate -> 3-Deoxy-D-manno-2-octulosonate + Phosphate | cytosol | 3.1.3.45 | E2348C_RS18655 | -
3-deoxy-manno-octulosonate cytidylyltransferase | CTP + 3-Deoxy-D-manno-2-octulosonate -> CMP-3-deoxy-D-manno-octulosonate + Diphosphate | cytosol | 2.7.7.38 | E2348C_RS04840 | -
3-deoxy-D-manno-octulosonic acid transferase | CMP-3-deoxy-D-manno-octulosonate + KDO-lipid IV(A) -> CMP + H+ + KDO(2)-lipid IV(A) | cytosol | 2.4.99.13 | E2348C_RS20815 | -
Endotoxin Synthesis (palmitoleoyl ACP) | Cis-hexadec-9-enoyl-[acyl-carrier protein] (n-C16:1) + KDO(2)-lipid IV(A) -> Acyl carrier protein + KDO(2)-lipid IV(A) with palmitoleoyl | cytosol | - | E2348C_RS13775 | -
UDP-N-acetylglucosamine acyltransferase | (R)-3-Hydroxytetradecanoyl-[acyl-carrier protein] + UDP-N-acetyl-D-glucosamine <-> Acyl carrier protein + UDP-3-O-(3-hydroxytetradecanoyl)-N-acetylglucosamine | cytosol | 2.3.1.129 | E2348C_RS06325 and E2348C_RS00960 | -
UDP-3-O-acetylglucosamine deacetylase | H2O + UDP-3-O-(3-hydroxytetradecanoyl)-N-acetylglucosamine -> Acetate + UDP-3-O-(3-hydroxytetradecanoyl)-D-glucosamine | cytosol | 3.5.1.108 | E2348C_RS00520 | -
UDP-3-O-(3-hydroxymyristoyl)glucosamine acyltransferase | (R)-3-Hydroxytetradecanoyl-[acyl-carrier protein] + UDP-3-O-(3-hydroxytetradecanoyl)-D-glucosamine -> Acyl carrier protein + H+ + UDP-2,3-bis(3-hydroxytetradecanoyl)glucosamine | cytosol | 2.3.1.191 | E2348C_RS00950 | -
Lipid A disaccaride synthase | 2,3-Bis(3-hydroxytetradecanoyl)-beta-D-glucosaminyl 1-phosphate + UDP-2,3-bis(3-hydroxytetradecanoyl)glucosamine -> H+ + Lipid A Disaccharide + UDP | cytosol | 2.4.1.182 | E2348C_RS00965 | -
Tetraacyldisaccharide 4'kinase | ATP + Lipid A Disaccharide -> ADP + H+ + 2,3,2'3'-Tetrakis(beta-hydroxymyristoyl)-D-glucosaminyl-1,6-beta-D-glucosamine 1,4'-bisphosphate | cytosol | 2.7.1.130 | E2348C_RS04825 | -
3-deoxy-D-manno-octulosonic acid transferase | CMP-3-deoxy-D-manno-octulosonate + 2,3,2'3'-Tetrakis(beta-hydroxymyristoyl)-D-glucosaminyl-1,6-beta-D-glucosamine 1,4'-bisphosphate -> CMP + H+ + KDO-lipid IV(A) | cytosol | 2.4.99.12 | E2348C_RS20815 | -
UDP-sugar hydrolase | H2O + UDP-2,3-bis(3-hydroxytetradecanoyl)glucosamine -> 2 H+ + 2,3-Bis(3-hydroxytetradecanoyl)-beta-D-glucosaminyl 1-phosphate + UMP | cytosol | 3.6.1.54 | E2348C_RS02395 | -
Endotoxin Synthesis (myristoyl transferase) | KDO(2)-lipid IV(A) with palmitoleoyl + Myristoyl-ACP (n-C14:0ACP) -> Acyl carrier protein + Cold adapted KDO(2)-lipid (A) | cytosol | - | E2348C_RS10590 | -
Lipid (cold) A transport via ABC system (periplasm) | ATP [cytosol] + H2O [cytosol] + Cold adapted KDO(2)-lipid (A) [cytosol] -> ADP [cytosol] + H+ [cytosol] + Cold adapted KDO(2)-lipid (A) [periplasm] + Phosphate [cytosol] | several | - | E2348C_RS04820 | -
Cold lipid A transport via ABC system (periplasm to extracellular) | ATP [cytosol] + H2O [cytosol] + Cold adapted KDO(2)-lipid (A) [periplasm] -> ADP [cytosol] + H+ [cytosol] + Cold adapted KDO(2)-lipid (A) [extracellular space] + Phosphate [cytosol] | several | - | E2348C_RS18665 and E2348C_RS18670 and E2348C_RS18660 and E2348C_RS24680 and E2348C_RS24685 | -
Endotoxin Synthesis (lauroyl transferase) | Dodecanoyl-ACP (n-C12:0ACP) + KDO(2)-lipid IV(A) -> Acyl carrier protein + KDO(2)-lipid IV(A) with laurate | cytosol | 2.3.1.241 | E2348C_RS06115 | -
Endotoxin Synthesis (myristoyl transferase) | KDO(2)-lipid IV(A) with laurate + Myristoyl-ACP (n-C14:0ACP) -> Acyl carrier protein + KDO(2)-lipid (A) | cytosol | 2.3.1.243 | E2348C_RS10590 | -
Heptosyltransferase I (LPS core synthesis) | ADP-L-glycero-D-manno-heptose + KDO(2)-lipid (A) -> ADP + H+ + Heptosyl-kdo2-lipidA | cytosol | 2.4 | E2348C_RS20755 | -
Heptosyltransferase II (LPS core synthesis) | ADP-L-glycero-D-manno-heptose + Heptosyl-kdo2-lipidA -> ADP + H+ + Heptosyl-heptosyl-kdo2-lipidA | cytosol | 2 | E2348C_RS20750 | -
LPS heptose kinase I (LPS core synthesis) | ATP + Heptosyl-heptosyl-kdo2-lipidA -> ADP + H+ + Phospho-heptosyl-heptosyl-kdo2-lipidA | cytosol | - | E2348C_RS20800 | -
Heptosyltransferase III (LPS core synthesis) | ADP-L-glycero-D-manno-heptose + Phospho-heptosyl-heptosyl-kdo2-lipidA -> ADP + H+ + Heptosyl-phospho-heptosyl-heptosyl-kdo2-lipidA | cytosol | - | E2348C_RS20810 | -
LPS heptose kinase II (LPS core synthesis) | ATP + Heptosyl-phospho-heptosyl-heptosyl-kdo2-lipidA -> ADP + H+ + Phospho-heptosyl-phospho-heptosyl-heptosyl-kdo2-lipidA | cytosol | - | E2348C_RS20775 | -
3-deoxy-D-manno-octulosonic acid transferase III (LPS core biosynthesis) | CMP-3-deoxy-D-manno-octulosonate + Phospho-heptosyl-phospho-heptosyl-heptosyl-kdo2-lipidA -> CMP + H+ + Kdo-phospho-heptosyl-phospho-heptosyl-heptosyl-kdo2-lipidA | cytosol | - | E2348C_RS20770 | -
Rhamnosyltransferase I (LPS core biosynthesis) | DTDP-L-rhamnose + Kdo-phospho-heptosyl-phospho-heptosyl-heptosyl-kdo2-lipidA -> DTDP + H+ + Inner core oligosaccharide lipid A (E coli) | cytosol | - | E2348C_RS20795 | -
Glucosyltransferase I (LPS core synthesis) | Inner core oligosaccharide lipid A (E coli) + UDPglucose -> Glucosyl-inner core oligosaccharide lipid A + H+ + UDP | cytosol | - | E2348C_RS20805 | -
Galactosyltransferase I (LPS core synthesis) | Glucosyl-inner core oligosaccharide lipid A + UDPglucose -> Galactosyl-glucosyl-inner core oligosaccharide lipid A + H+ + UDP | cytosol | - | E2348C_RS20790 | -
Glucosyltransferase II (LPS core synthesis) | Galactosyl-glucosyl-inner core oligosaccharide lipid A + UDPglucose -> Glucosyl-galactosyl-glucosyl-inner core oligosaccharide lipid A + H+ + UDP | cytosol | - | E2348C_RS20785 | -
Glucosyltransferase III (LPS core synthesis) | Glucosyl-galactosyl-glucosyl-inner core oligosaccharide lipid A + UDPglucose -> Glucosyl-glucosyl-galactosyl-glucosyl-inner core oligosaccharide lipid A + H+ + UDP | cytosol | - | E2348C_RS20780 | -
Lipid A transport via ABC system (periplasm) | ATP [cytosol] + H2O [cytosol] + KDO(2)-lipid (A) [cytosol] -> ADP [cytosol] + H+ [cytosol] + KDO(2)-lipid (A) [periplasm] + Phosphate [cytosol] | several | - | E2348C_RS04820 | -
Lipid A transport via ABC system (periplasm to extracellular) | ATP [cytosol] + H2O [cytosol] + KDO(2)-lipid (A) [periplasm] -> ADP [cytosol] + H+ [cytosol] + KDO(2)-lipid (A) [extracellular space] + Phosphate [cytosol] | several | - | E2348C_RS18665 and E2348C_RS18670 and E2348C_RS18660 and E2348C_RS24680 and E2348C_RS24685 | -
Lipid A:hexadecanoate transferase (n-C16:0) (extracellular membrane) | H+ + Hexadecanoate (n-C16:0) + KDO(2)-lipid (A) -> H2O + Hepta-acylated KDO(2)-lipid (A) | extracellular space | - | pagP | -
Phosphoethanolamine transferase (c-C16:1) | KDO(2)-lipid (A) + Phosphatidylethanolamine (dihexadec-9enoyl, n-C16:1) -> 1,2-Diacyl-sn-glycerol (dihexadec-9-enoyl, n-C16:1) + Phosphoethanolamine KDO(2)-lipid (A) | periplasm | - | E2348C_RS20370 | -
Phosphoethanolamine lipid A transport via ABC system (periplasm to extracellular) | ATP [cytosol] + Phosphoethanolamine KDO(2)-lipid (A) [periplasm] + H2O [cytosol] -> ADP [cytosol] + Phosphoethanolamine KDO(2)-lipid (A) [extracellular space] + H+ [cytosol] + Phosphate [cytosol] | several | - | E2348C_RS18665 and E2348C_RS18670 and E2348C_RS18660 and E2348C_RS24680 and E2348C_RS24685 | -
Phosphoethanolamine transferase (c-C16:1) | KDO(2)-lipid (A) + Phosphatidylethanolamine (dioctadec-11-enoyl, n-C18:1) -> 1,2-Diacyl-sn-glycerol (dioctadec-11-enoyl, n-C18:1) + Phosphoethanolamine KDO(2)-lipid (A) | periplasm | - | E2348C_RS20370 | -
Rhamanosyl-N-acetylglucosamyl-undecaprenyl diphosphate O-acetyltransferase (LPS O16 antigen biosynthesis) | Acetyl-CoA + Rhamanosyl-N-acetylglucosamyl-undecaprenyl diphosphate -> O-acetyl-rhamanosyl-N-acetylglucosamyl-undecaprenyl diphosphate + CoA | cytosol | - | wbbJ | -
Glucosyltransferase II (LPS O16 antigen biosynthesis) | Galactofuranosyl-glucosyl-O-acetyl-rhamanosyl-N-acetylglucosamyl-undecaprenyl diphosphate + UDPglucose -> H+ + O16 antigen undecaprenyl diphosphate + UDP | cytosol | - | - | -
O16 antigen (x4) core oligosaccharide lipid A transport via ABC system (periplasm to extracellular) | ATP [cytosol] + H2O [cytosol] + (O16 antigen)x4 core oligosaccharide lipid A [periplasm] -> ADP [cytosol] + H+ [cytosol] + (O16 antigen)x4 core oligosaccharide lipid A [extracellular space] + Phosphate [cytosol] | several | - | E2348C_RS18665 and E2348C_RS18670 and E2348C_RS18660 and E2348C_RS24680 and E2348C_RS24685 | -
Sedoheptulose 7-phosphate isomerase | Sedoheptulose 7-phosphate -> D-Glycero-D-manno-heptose 7-phosphate | cytosol | 5.3.1.28 | E2348C_RS01160 | -
D-glycero-D-manno-heptose 7-phosphate kinase | ATP + D-Glycero-D-manno-heptose 7-phosphate -> ADP + D-Glycero-D-manno-heptose 1,7-bisphosphate + H+ | cytosol | - | E2348C_RS17955 | -
D-glycero-D-manno-heptose 1,7-bisphosphate phosphatase | D-Glycero-D-manno-heptose 1,7-bisphosphate + H2O -> D-Glycero-D-manno-heptose 1-phosphate + Phosphate | cytosol | - | E2348C_RS01060 | -
D-glycero-D-manno-hepose 1-phosphate adenyltransferase | ATP + D-Glycero-D-manno-heptose 1-phosphate + H+ -> ADP-D-glycero-D-manno-heptose + Diphosphate | cytosol | 2.7.7.70 | E2348C_RS17955 | -
ADP-D-glycero-D-manno-heptose epimerase | ADP-D-glycero-D-manno-heptose -> ADP-L-glycero-D-manno-heptose | cytosol | 5.1.3.20 | E2348C_RS20745 | -
UDP-glucuronate C-4'' decarboxylase | NAD+ + UDP-D-glucuronate -> CO2 + NADH + UDP-4-keto-pyranose | cytosol | 1.1.1.305 | E2348C_RS12860 | -
UDP-4''-ketopentose:UDP-4-amino-4-deoxy-L-arabinose aminotransferase | L-Glutamate + UDP-4-keto-pyranose <-> 2-Oxoglutarate + Uridine 5''-diphospho-{beta}-4-deoxy-4-amino-L-arabinose | cytosol | 2.6.1.87 | E2348C_RS12850 | -
UDP-L-Ara4N formyltransferase | 10-Formyltetrahydrofolate + Uridine 5''-diphospho-{beta}-4-deoxy-4-amino-L-arabinose -> H+ + 5,6,7,8-Tetrahydrofolate + Uridine 5''-diphospho-{beta}-4-deoxy-4-formamido-L-arabinose | cytosol | 2.1.2.13 | E2348C_RS12860 | -

Genes: E2348C_RS18665, E2348C_RS18670, E2348C_RS18660, E2348C_RS24680, E2348C_RS24685, E2348C_RS20745, E2348C_RS12425, E2348C_RS04820, E2348C_RS10590, E2348C_RS13775, E2348C_RS21960, E2348C_RS21915, E2348C_RS21950, E2348C_RS06115, E2348C_RS20805, E2348C_RS20785, E2348C_RS20780, E2348C_RS17955, E2348C_RS01060, E2348C_RS20790, E2348C_RS20800, E2348C_RS20775, E2348C_RS20755, E2348C_RS20750, E2348C_RS20810, pagP, E2348C_RS12870, E2348C_RS04840, E2348C_RS18655, E2348C_RS07120, E2348C_RS00965, E2348C_RS20815, E2348C_RS20770, wbbJ, E2348C_RS20370, E2348C_RS01160, E2348C_RS20795, E2348C_RS04825, E2348C_RS00950, E2348C_RS06325, E2348C_RS00960, E2348C_RS12860, E2348C_RS12850, E2348C_RS00520, E2348C_RS12865, E2348C_RS12855, E2348C_RS02395